Golgin subfamily A member 2
KEGG ortholog K20358
Symbol: GOLGA2

Diseases
Developmental delay with neuropsychiatric disorders (H02685)

Functional classification
KEGG Orthology (KO) > Brite Hierarchies > Protein families: genetic information processing > Membrane trafficking
Membrane trafficking > Endoplasmic reticulum (ER) - Golgi transport > Forward pathways > Rab associated proteins

Genes in model organisms
Homo sapiens (human): GOLGA2
Mus musculus (house mouse): Golga2
Drosophila melanogaster (fruit fly): GM130
Caenorhabditis elegans (nematode): golg-2
Rattus norvegicus (rat): Golga2
Danio rerio (zebrafish): golga2

Cross-references
GO: 0061676

References
Marra P et al. The biogenesis of the Golgi ribbon: the roles of membrane input from the ER and of GM130. Mol Biol Cell 18:1595-608 (2007) doi:10.1091/mbc.E06-10-0886
